SNARE complex (Stx1a, Snap25, Cplx2, Vamp2)
Rattus norvegicus, CORUM

SNARE (N-ethylmaleimide-sensitive factor attachment protein receptor) complexes are responsible for membrane fusion in the secretory pathway.

Functions: vesicle fusion; synaptic vesicle transport; synaptic vesicle exocytosis
Cell line: brain
Purification: far western blotting
Reference: PMID 15975093

Subunits (4):
- Vamp2 (vesicle-associated membrane protein 2): Vesicle-associated membrane protein 2
- Snap25 (synaptosome associated protein 25): Synaptosomal-associated protein 25
- Cplx2 (complexin 2): Complexin-2
- Stx1a (syntaxin 1A): Syntaxin-1A
